Complex: Wave-2 complex (Rac-activated)
Organism: Mus musculus
Source: CORUM 5.0

Subunits:
- Abi1
- Cyfip1
- Nckap1
- Rac1
- Wasf2